Reaction: AH2 + [eIF5A-precursor]-deoxyhypusine + O2 = A + Protein N6-[(R)-4-amino-2-hydroxybutyl]-L-lysine + H2O
Not balanced or not checked.

The same reaction in each source database:
- ModelSEED: O2 + AH2 + [eIF5A-precursor]-deoxyhypusine = H2O + A + [eIF5A-precursor]-hypusine

Names: protein N6-(4-Aminobutyl)-L-lysine, hydrogen-donor:oxygen oxidoreductase (2-hydroxylating); R04437; oxidoreductase (2-hydroxylating); protein N6-(4-Aminobutyl)-L-lysine, hydrogen-donor:oxygen; deoxyhypusine monooxygenase
EC numbers: 1.14.99.29 (deoxyhypusine monooxygenase)
Source identifiers: ModelSEED rxn06693
MetaNetX MNXR135325
